Pathway figure: Function of N-Myc Downstream-Regulated Gene 2 (NDRG2) as a Negative Regulator in Tumor Cell Metastasis
Paper: The Function of N-Myc Downstream-Regulated Gene 2 (NDRG2) as a Negative Regulator in Tumor Cell Metastasis. Ki Won Lee, et al. Int J Mol Sci. 2022 Aug;23(16):9365. PMC9408851, F3
Automatic matches of the figure's words to Homo sapiens gene names (unchecked): STAT3, SOCS1, ZEB1, NDRG2, MYB
Automatic matches of the figure's words to Mus musculus gene names (unchecked): Stat3, Socs1, Zeb1, Ndrg2, Myb

Caption: Inhibition of STAT3 activation pathway by NDRG2. JAK is activated upon cytokine or growth factors, resulting in dimerization through phosphorylation and nuclear translocation of STAT3 to induce transcription of metastasis-related genes, such as ZEB1, TWIST, SNAIL, and VEGF. Cytokine signaling inhibitory factor (SOCS) protein is a representative negative regulator on JAK. NDRG2 induces SOCS1 expression through an unknown mechanism (dash line) and SOCS1 inhibits STAT3-mediated tumor cell metastasis by inhibiting JAK activation.
